MNXR164661: sterol O-acyltransferase

Reaction: propanoyl-CoA + cholesterol = propionyl-cholesterol + CoA
Mass and charge balanced.
Compounds:
- propanoyl-CoA (MNXM1364266; chebi:57392), C24H36N7O17P3S, charge -4, SMILES CCC(=O)SCCNC(=O)CCNC(=O)[C@H](O)C(C)(C)COP(=O)([O-])OP(=O)([O-])OC[C@H]1O[C@@H](N2C=NC3=C2N=CN=C3N)[C@H](O)[C@@H]1OP(=O)([O-])[O-]
- cholesterol (MNXM726122; chebi:16113), C27H46O, charge 0, SMILES CC(C)CCC[C@@H](C)[C@H]1CC[C@H]2[C@@H]3CC=C4C[C@@H](O)CC[C@]4(C)[C@H]3CC[C@]12C
- propionyl-cholesterol (MNXM680817; slm:000500252), C30H50O2, charge 0, SMILES CCC(=O)O[C@H]1CC[C@@]2(C)C(=CC[C@H]3[C@@H]4CC[C@H]([C@H](C)CCCC(C)C)[C@@]4(C)CC[C@@H]32)C1
- CoA (MNXM727276; chebi:57287), C21H32N7O16P3S, charge -4, SMILES CC(C)(COP(=O)([O-])OP(=O)([O-])OC[C@H]1O[C@@H](N2C=NC3=C2N=CN=C3N)[C@H](O)[C@@H]1OP(=O)([O-])[O-])[C@@H](O)C(=O)NCCC(=O)NCCS
EC numbers: 2.3.1.26 (sterol O-acyltransferase)

The same reaction in each source database:
- MetaCyc RXN-20219: propanoyl-CoA + cholesterol => cholesteryl propanoate + coenzyme A
